A biochemical reaction

Equation
(9S,13S,15Z)-12-Oxo-10,11-dihydrophyto-15-enoate + NADP+ <=> (9S,13S,15Z)-12-Oxophyto-10,15-dienoate + NADPH + H+

Compounds
- NADPH (C00005, C21H30N7O17P3)
- NADP+ (C00006, C21H29N7O17P3)
- H+ (C00080, H)
- (9S,13S,15Z)-12-Oxophyto-10,15-dienoate (C01226, C18H28O3)
- (9S,13S,15Z)-12-Oxo-10,11-dihydrophyto-15-enoate (C04780, C18H30O3)

Substrate-product pairs
- NADPH / NADP+ (RC00001)
- (9S,13S,15Z)-12-Oxophyto-10,15-dienoate / (9S,13S,15Z)-12-Oxo-10,11-dihydrophyto-15-enoate (RC00921)

Pathways
- alpha-Linolenic acid metabolism (map00592)
- Metabolic pathways (map01100)
- Biosynthesis of secondary metabolites (map01110)

Modules
- Jasmonic acid biosynthesis (M00113)

Name of this reaction: (9S,13S)-10,11-dihydro-12-oxo-15-phytoenoate:NADP+ 4-oxidoreductasee
KEGG reaction R03401

Enzymes
- 12-oxophytodienoate reductase (EC 1.3.1.42)

Orthologs
- 12-oxophytodienoic acid reductase (OPR, K05894): Arabidopsis AT1G09400, AT1G18020, OPR1, OPR2, OPR3

Cross-references
- RHEA: 21891
